# Deacylation: reactions of human microbiome metabolites

Source: MiMeDB, the Microbial Metabolites Database

## Reactions (main precursor => main product)
CL(16:1(9Z)/20:0/16:1(11Z)/20:0) => 2-MLCL(16:1(9Z)/0:0/16:1(11Z)/20:0); enzyme: Cardiolipin-specific deacylase 1, mitochondrial; found in 2 microbes, among them Saccharomyces cerevisiae, Schizosaccharomyces pombe; source RHEA
CL(16:1(9Z)/20:0/16:1(9Z)/20:0) => 2-MLCL(16:1(9Z)/0:0/16:1(9Z)/20:0); enzyme: Cardiolipin-specific deacylase 1, mitochondrial; found in 2 microbes, among them Saccharomyces cerevisiae, Schizosaccharomyces pombe; source RHEA
CL(16:1(9Z)/20:1(11Z)/16:1(11Z)/20:1(11Z)) => 2-MLCL(16:1(9Z)/0:0/16:1(11Z)/20:1(11Z)); enzyme: Cardiolipin-specific deacylase 1, mitochondrial; found in 2 microbes, among them Saccharomyces cerevisiae, Schizosaccharomyces pombe; source RHEA
CL(16:1(9Z)/20:1(11Z)/16:1(11Z)/20:1(13Z)) => 2-MLCL(16:1(9Z)/0:0/16:1(11Z)/20:1(13Z)); enzyme: Cardiolipin-specific deacylase 1, mitochondrial; found in 2 microbes, among them Saccharomyces cerevisiae, Schizosaccharomyces pombe; source RHEA
CL(16:1(9Z)/20:1(11Z)/16:1(9Z)/20:1(11Z)) => 2-MLCL(16:1(9Z)/0:0/16:1(9Z)/20:1(11Z)); enzyme: Cardiolipin-specific deacylase 1, mitochondrial; found in 2 microbes, among them Saccharomyces cerevisiae, Schizosaccharomyces pombe; source RHEA
CL(16:1(9Z)/20:1(11Z)/16:1(9Z)/20:1(13Z)) => 2-MLCL(16:1(9Z)/0:0/16:1(9Z)/20:1(13Z)); enzyme: Cardiolipin-specific deacylase 1, mitochondrial; found in 2 microbes, among them Saccharomyces cerevisiae, Schizosaccharomyces pombe; source RHEA
CL(16:1(9Z)/20:1(13Z)/16:1(11Z)/20:1(11Z)) => 2-MLCL(16:1(9Z)/0:0/16:1(11Z)/20:1(11Z)); enzyme: Cardiolipin-specific deacylase 1, mitochondrial; found in 2 microbes, among them Saccharomyces cerevisiae, Schizosaccharomyces pombe; source RHEA
CL(16:1(9Z)/20:1(13Z)/16:1(11Z)/20:1(13Z)) => 2-MLCL(16:1(9Z)/0:0/16:1(11Z)/20:1(13Z)); enzyme: Cardiolipin-specific deacylase 1, mitochondrial; found in 2 microbes, among them Saccharomyces cerevisiae, Schizosaccharomyces pombe; source RHEA
CL(16:1(9Z)/20:1(13Z)/16:1(9Z)/20:1(11Z)) => 2-MLCL(16:1(9Z)/20:1(13Z)/16:1(9Z)/0:0); enzyme: Cardiolipin-specific deacylase 1, mitochondrial; found in 2 microbes, among them Saccharomyces cerevisiae, Schizosaccharomyces pombe; source RHEA
CL(16:1(9Z)/20:1(13Z)/16:1(9Z)/20:1(13Z)) => 2-MLCL(16:1(9Z)/0:0/16:1(9Z)/20:1(13Z)); enzyme: Cardiolipin-specific deacylase 1, mitochondrial; found in 2 microbes, among them Saccharomyces cerevisiae, Schizosaccharomyces pombe; source RHEA
CL(17:0/16:1(9Z)/14:0/14:0) => 2-MLCL(17:0/0:0/14:0/14:0); enzyme: Cardiolipin-specific deacylase 1, mitochondrial; found in 2 microbes, among them Saccharomyces cerevisiae, Schizosaccharomyces pombe; source RHEA
CL(17:0/16:1(9Z)/16:0/16:0) => 2-MLCL(17:0/0:0/16:0/16:0); enzyme: Cardiolipin-specific deacylase 1, mitochondrial; found in 2 microbes, among them Saccharomyces cerevisiae, Schizosaccharomyces pombe; source RHEA
CL(17:0cycw7c/10:0(3-OH)/10:0/10:0) => 2-MLCL(17:0cycw7c/0:0/10:0/10:0); enzyme: Cardiolipin-specific deacylase 1, mitochondrial; found in 2 microbes, among them Saccharomyces cerevisiae, Schizosaccharomyces pombe; source RHEA
CL(17:0cycw7c/10:0(3-OH)/14:0/14:0) => 2-MLCL(17:0cycw7c/0:0/14:0/14:0); enzyme: Cardiolipin-specific deacylase 1, mitochondrial; found in 2 microbes, among them Saccharomyces cerevisiae, Schizosaccharomyces pombe; source RHEA
CL(17:0cycw7c/10:0(3-OH)/17:0cycw7c/10:0(3-OH)) => 2-MLCL(17:0cycw7c/10:0(3-OH)/17:0cycw7c/0:0); enzyme: Cardiolipin-specific deacylase 1, mitochondrial; found in 2 microbes, among them Saccharomyces cerevisiae, Schizosaccharomyces pombe; source RHEA
CL(17:0cycw7c/10:0/14:0/14:0) => 2-MLCL(17:0cycw7c/0:0/14:0/14:0); enzyme: Cardiolipin-specific deacylase 1, mitochondrial; found in 2 microbes, among them Saccharomyces cerevisiae, Schizosaccharomyces pombe; source RHEA
CL(17:0cycw7c/12:0(3-OH)/12:0/12:0) => 2-MLCL(17:0cycw7c/0:0/12:0/12:0); enzyme: Cardiolipin-specific deacylase 1, mitochondrial; found in 2 microbes, among them Saccharomyces cerevisiae, Schizosaccharomyces pombe; source RHEA
CL(17:0cycw7c/12:0(3-OH)/17:0cycw7c/12:0(3-OH)) => 2-MLCL(17:0cycw7c/12:0(3-OH)/17:0cycw7c/0:0); enzyme: Cardiolipin-specific deacylase 1, mitochondrial; found in 2 microbes, among them Saccharomyces cerevisiae, Schizosaccharomyces pombe; source RHEA
CL(17:0cycw7c/12:0/12:0/12:0) => 2-MLCL(17:0cycw7c/0:0/12:0/12:0); enzyme: Cardiolipin-specific deacylase 1, mitochondrial; found in 2 microbes, among them Saccharomyces cerevisiae, Schizosaccharomyces pombe; source RHEA
CL(17:0cycw7c/15:0cyclo/14:0/14:0) => 2-MLCL(17:0cycw7c/0:0/14:0/14:0); enzyme: Cardiolipin-specific deacylase 1, mitochondrial; found in 2 microbes, among them Saccharomyces cerevisiae, Schizosaccharomyces pombe; source RHEA
CL(17:0cycw7c/15:0cyclo/14:0/17:0cycw7c) => 2-MLCL(17:0cycw7c/0:0/14:0/17:0cycw7c); enzyme: Cardiolipin-specific deacylase 1, mitochondrial; found in 2 microbes, among them Saccharomyces cerevisiae, Schizosaccharomyces pombe; source RHEA
CL(17:0cycw7c/15:0cyclo/16:0/17:0cycw7c) => 2-MLCL(17:0cycw7c/0:0/16:0/17:0cycw7c); enzyme: Cardiolipin-specific deacylase 1, mitochondrial; found in 2 microbes, among them Saccharomyces cerevisiae, Schizosaccharomyces pombe; source RHEA
CL(17:0cycw7c/15:0cyclo/16:1(9Z)/17:0cycw7c) => 2-MLCL(17:0cycw7c/0:0/16:1(9Z)/17:0cycw7c); enzyme: Cardiolipin-specific deacylase 1, mitochondrial; found in 2 microbes, among them Saccharomyces cerevisiae, Schizosaccharomyces pombe; source RHEA
CL(17:0cycw7c/15:0cyclo/17:0cycw7c/14:0) => 2-MLCL(17:0cycw7c/0:0/17:0cycw7c/14:0); enzyme: Cardiolipin-specific deacylase 1, mitochondrial; found in 2 microbes, among them Saccharomyces cerevisiae, Schizosaccharomyces pombe; source RHEA
CL(17:0cycw7c/15:0cyclo/17:0cycw7c/15:0cyclo) => 2-MLCL(17:0cycw7c/15:0cyclo/17:0cycw7c/0:0); enzyme: Cardiolipin-specific deacylase 1, mitochondrial; found in 2 microbes, among them Saccharomyces cerevisiae, Schizosaccharomyces pombe; source RHEA
CL(17:0cycw7c/15:0cyclo/17:0cycw7c/16:0) => 2-MLCL(17:0cycw7c/0:0/17:0cycw7c/16:0); enzyme: Cardiolipin-specific deacylase 1, mitochondrial; found in 2 microbes, among them Saccharomyces cerevisiae, Schizosaccharomyces pombe; source RHEA
CL(17:0cycw7c/15:0cyclo/17:0cycw7c/16:1(9Z)) => 2-MLCL(17:0cycw7c/0:0/17:0cycw7c/16:1(9Z)); enzyme: Cardiolipin-specific deacylase 1, mitochondrial; found in 2 microbes, among them Saccharomyces cerevisiae, Schizosaccharomyces pombe; source RHEA
CL(17:0cycw7c/15:0cyclo/17:0cycw7c/17:0cycw7c) => 2-MLCL(17:0cycw7c/15:0cyclo/17:0cycw7c/0:0); enzyme: Cardiolipin-specific deacylase 1, mitochondrial; found in 2 microbes, among them Saccharomyces cerevisiae, Schizosaccharomyces pombe; source RHEA
CL(17:0cycw7c/15:0cyclo/17:0cycw7c/18:1(9Z)) => 2-MLCL(17:0cycw7c/0:0/17:0cycw7c/18:1(9Z)); enzyme: Cardiolipin-specific deacylase 1, mitochondrial; found in 2 microbes, among them Saccharomyces cerevisiae, Schizosaccharomyces pombe; source RHEA
CL(17:0cycw7c/15:0cyclo/17:0cycw7c/19:0cycv8c) => 2-MLCL(17:0cycw7c/0:0/17:0cycw7c/19:0cycv8c); enzyme: Cardiolipin-specific deacylase 1, mitochondrial; found in 2 microbes, among them Saccharomyces cerevisiae, Schizosaccharomyces pombe; source RHEA
CL(17:0cycw7c/15:0cyclo/18:1(9Z)/17:0cycw7c) => 2-MLCL(17:0cycw7c/0:0/18:1(9Z)/17:0cycw7c); enzyme: Cardiolipin-specific deacylase 1, mitochondrial; found in 2 microbes, among them Saccharomyces cerevisiae, Schizosaccharomyces pombe; source RHEA
CL(17:0cycw7c/15:0cyclo/19:0cycv8c/17:0cycw7c) => 2-MLCL(17:0cycw7c/0:0/19:0cycv8c/17:0cycw7c); enzyme: Cardiolipin-specific deacylase 1, mitochondrial; found in 2 microbes, among them Saccharomyces cerevisiae, Schizosaccharomyces pombe; source RHEA
CL(17:0cycw7c/16:0/14:0/16:0) => 2-MLCL(17:0cycw7c/0:0/14:0/16:0); enzyme: Cardiolipin-specific deacylase 1, mitochondrial; found in 2 microbes, among them Saccharomyces cerevisiae, Schizosaccharomyces pombe; source RHEA
CL(17:0cycw7c/16:0/14:0/17:0cycw7c) => 2-MLCL(17:0cycw7c/16:0/14:0/0:0); enzyme: Cardiolipin-specific deacylase 1, mitochondrial; found in 2 microbes, among them Saccharomyces cerevisiae, Schizosaccharomyces pombe; source RHEA
CL(17:0cycw7c/16:0/16:0/14:0) => 2-MLCL(17:0cycw7c/0:0/16:0/14:0); enzyme: Cardiolipin-specific deacylase 1, mitochondrial; found in 2 microbes, among them Saccharomyces cerevisiae, Schizosaccharomyces pombe; source RHEA
CL(17:0cycw7c/16:0/16:0/17:0cycw7c) => 2-MLCL(17:0cycw7c/0:0/16:0/17:0cycw7c); enzyme: Cardiolipin-specific deacylase 1, mitochondrial; found in 2 microbes, among them Saccharomyces cerevisiae, Schizosaccharomyces pombe; source RHEA
CL(17:0cycw7c/16:0/16:1(9Z)/17:0cycw7c) => 2-MLCL(17:0cycw7c/0:0/16:1(9Z)/17:0cycw7c); enzyme: Cardiolipin-specific deacylase 1, mitochondrial; found in 2 microbes, among them Saccharomyces cerevisiae, Schizosaccharomyces pombe; source RHEA
CL(17:0cycw7c/16:0/17:0cycw7c/14:0) => 2-MLCL(17:0cycw7c/16:0/17:0cycw7c/0:0); enzyme: Cardiolipin-specific deacylase 1, mitochondrial; found in 2 microbes, among them Saccharomyces cerevisiae, Schizosaccharomyces pombe; source RHEA
CL(17:0cycw7c/16:0/17:0cycw7c/16:0) => 2-MLCL(17:0cycw7c/16:0/17:0cycw7c/0:0); enzyme: Cardiolipin-specific deacylase 1, mitochondrial; found in 2 microbes, among them Saccharomyces cerevisiae, Schizosaccharomyces pombe; source RHEA
CL(17:0cycw7c/16:0/17:0cycw7c/16:1(9Z)) => 2-MLCL(17:0cycw7c/0:0/17:0cycw7c/16:1(9Z)); enzyme: Cardiolipin-specific deacylase 1, mitochondrial; found in 2 microbes, among them Saccharomyces cerevisiae, Schizosaccharomyces pombe; source RHEA
CL(17:0cycw7c/16:0/17:0cycw7c/17:0cycw7c) => 2-MLCL(17:0cycw7c/16:0/17:0cycw7c/0:0); enzyme: Cardiolipin-specific deacylase 1, mitochondrial; found in 2 microbes, among them Saccharomyces cerevisiae, Schizosaccharomyces pombe; source RHEA
CL(17:0cycw7c/16:0/17:0cycw7c/18:1(9Z)) => 2-MLCL(17:0cycw7c/0:0/17:0cycw7c/18:1(9Z)); enzyme: Cardiolipin-specific deacylase 1, mitochondrial; found in 2 microbes; source RHEA
CL(17:0cycw7c/16:0/17:0cycw7c/19:0cycv8c) => 2-MLCL(17:0cycw7c/16:0/17:0cycw7c/0:0); enzyme: Cardiolipin-specific deacylase 1, mitochondrial; found in 2 microbes, among them Saccharomyces cerevisiae, Schizosaccharomyces pombe; source RHEA
CL(17:0cycw7c/16:0/18:1(9Z)/17:0cycw7c) => 2-MLCL(17:0cycw7c/0:0/18:1(9Z)/17:0cycw7c); enzyme: Cardiolipin-specific deacylase 1, mitochondrial; found in 2 microbes, among them Saccharomyces cerevisiae, Schizosaccharomyces pombe; source RHEA
CL(17:0cycw7c/16:0/19:0cycv8c/17:0cycw7c) => 2-MLCL(17:0cycw7c/16:0/19:0cycv8c/0:0); enzyme: Cardiolipin-specific deacylase 1, mitochondrial; found in 2 microbes, among them Saccharomyces cerevisiae, Schizosaccharomyces pombe; source RHEA
CL(17:0cycw7c/16:1(9Z)/14:0/16:1(9Z)) => 2-MLCL(17:0cycw7c/0:0/14:0/16:1(9Z)); enzyme: Cardiolipin-specific deacylase 1, mitochondrial; found in 2 microbes, among them Saccharomyces cerevisiae, Schizosaccharomyces pombe; source RHEA
CL(17:0cycw7c/16:1(9Z)/14:0/17:0cycw7c) => 2-MLCL(17:0cycw7c/16:1(9Z)/14:0/0:0); enzyme: Cardiolipin-specific deacylase 1, mitochondrial; found in 2 microbes, among them Saccharomyces cerevisiae, Schizosaccharomyces pombe; source RHEA
CL(17:0cycw7c/16:1(9Z)/16:1(9Z)/14:0) => 2-MLCL(17:0cycw7c/0:0/16:1(9Z)/14:0); enzyme: Cardiolipin-specific deacylase 1, mitochondrial; found in 2 microbes, among them Saccharomyces cerevisiae, Schizosaccharomyces pombe; source RHEA
CL(17:0cycw7c/16:1(9Z)/17:0cycw7c/14:0) => 2-MLCL(17:0cycw7c/16:1(9Z)/17:0cycw7c/0:0); enzyme: Cardiolipin-specific deacylase 1, mitochondrial; found in 2 microbes, among them Saccharomyces cerevisiae, Schizosaccharomyces pombe; source RHEA
CL(17:0cycw7c/16:1(9Z)/17:0cycw7c/16:1(9Z)) => 2-MLCL(17:0cycw7c/16:1(9Z)/17:0cycw7c/0:0); enzyme: Cardiolipin-specific deacylase 1, mitochondrial; found in 2 microbes, among them Saccharomyces cerevisiae, Schizosaccharomyces pombe; source RHEA
CL(17:0cycw7c/16:1(9Z)/17:0cycw7c/17:0cycw7c) => 2-MLCL(17:0cycw7c/16:1(9Z)/17:0cycw7c/0:0); enzyme: Cardiolipin-specific deacylase 1, mitochondrial; found in 2 microbes, among them Saccharomyces cerevisiae, Schizosaccharomyces pombe; source RHEA
CL(17:0cycw7c/16:1(9Z)/17:0cycw7c/18:1(9Z)) => 2-MLCL(17:0cycw7c/0:0/17:0cycw7c/18:1(9Z)); enzyme: Cardiolipin-specific deacylase 1, mitochondrial; found in 2 microbes, among them Saccharomyces cerevisiae, Schizosaccharomyces pombe; source RHEA
CL(17:0cycw7c/16:1(9Z)/17:0cycw7c/19:0cycv8c) => 2-MLCL(17:0cycw7c/16:1(9Z)/17:0cycw7c/0:0); enzyme: Cardiolipin-specific deacylase 1, mitochondrial; found in 2 microbes, among them Saccharomyces cerevisiae, Schizosaccharomyces pombe; source RHEA
CL(17:0cycw7c/16:1(9Z)/18:1(9Z)/17:0cycw7c) => 2-MLCL(17:0cycw7c/0:0/18:1(9Z)/17:0cycw7c); enzyme: Cardiolipin-specific deacylase 1, mitochondrial; found in 2 microbes, among them Saccharomyces cerevisiae, Schizosaccharomyces pombe; source RHEA
CL(17:0cycw7c/16:1(9Z)/19:0cycv8c/17:0cycw7c) => 2-MLCL(17:0cycw7c/16:1(9Z)/19:0cycv8c/0:0); enzyme: Cardiolipin-specific deacylase 1, mitochondrial; found in 2 microbes, among them Saccharomyces cerevisiae, Schizosaccharomyces pombe; source RHEA
CL(17:0cycw7c/17:0cycw7c/14:0/15:0cyclo) => 2-MLCL(17:0cycw7c/0;0/14:0/15:0cyclo); enzyme: Cardiolipin-specific deacylase 1, mitochondrial; found in 2 microbes, among them Saccharomyces cerevisiae, Schizosaccharomyces pombe; source RHEA
CL(17:0cycw7c/17:0cycw7c/14:0/16:0) => 2-MLCL(17:0cycw7c/0:0/14:0/16:0); enzyme: Cardiolipin-specific deacylase 1, mitochondrial; found in 2 microbes, among them Saccharomyces cerevisiae, Schizosaccharomyces pombe; source RHEA
CL(17:0cycw7c/17:0cycw7c/14:0/16:1(9Z)) => 2-MLCL(17:0cycw7c/0:0/14:0/16:1(9Z)); enzyme: Cardiolipin-specific deacylase 1, mitochondrial; found in 2 microbes, among them Saccharomyces cerevisiae, Schizosaccharomyces pombe; source RHEA
CL(17:0cycw7c/17:0cycw7c/14:0/17:0cycw7c) => 2-MLCL(17:0cycw7c/0:0/14:0/17:0cycw7c); enzyme: Cardiolipin-specific deacylase 1, mitochondrial; found in 2 microbes, among them Saccharomyces cerevisiae, Schizosaccharomyces pombe; source RHEA
CL(17:0cycw7c/17:0cycw7c/14:0/18:1(9Z)) => 2-MLCL(17:0cycw7c/0:0/14:0/18:1(9Z)); enzyme: Cardiolipin-specific deacylase 1, mitochondrial; found in 2 microbes, among them Saccharomyces cerevisiae, Schizosaccharomyces pombe; source RHEA
CL(17:0cycw7c/17:0cycw7c/14:0/19:0cycv8c) => 2-MLCL(17:0cycw7c/0:0/14:0/19:0cycv8c); enzyme: Cardiolipin-specific deacylase 1, mitochondrial; found in 2 microbes, among them Saccharomyces cerevisiae, Schizosaccharomyces pombe; source RHEA
CL(17:0cycw7c/17:0cycw7c/17:0cycw7c/14:0) => 2-MLCL(17:0cycw7c/0:0/17:0cycw7c/14:0); enzyme: Cardiolipin-specific deacylase 1, mitochondrial; found in 2 microbes, among them Saccharomyces cerevisiae, Schizosaccharomyces pombe; source RHEA
CL(17:0cycw7c/17:0cycw7c/17:0cycw7c/17:0cycw7c) => 2-MLCL(17:0cycw7c/17:0cycw7c/17:0cycw7c/0:0); enzyme: Cardiolipin-specific deacylase 1, mitochondrial; found in 2 microbes, among them Saccharomyces cerevisiae, Schizosaccharomyces pombe; source RHEA
CL(17:0cycw7c/18:1(9Z)/14:0/14:0) => 2-MLCL(17:0cycw7c/18:1(9Z)/14:0/0:0); enzyme: Cardiolipin-specific deacylase 1, mitochondrial; found in 2 microbes, among them Saccharomyces cerevisiae, Schizosaccharomyces pombe; source RHEA
CL(17:0cycw7c/18:1(9Z)/14:0/17:0cycw7c) => 2-MLCL(17:0cycw7c/18:1(9Z)/14:0/0:0); enzyme: Cardiolipin-specific deacylase 1, mitochondrial; found in 2 microbes, among them Saccharomyces cerevisiae, Schizosaccharomyces pombe; source RHEA
CL(17:0cycw7c/18:1(9Z)/14:0/18:1(9Z)) => 2-MLCL(17:0cycw7c/0:0/14:0/18:1(9Z)); enzyme: Cardiolipin-specific deacylase 1, mitochondrial; found in 2 microbes, among them Saccharomyces cerevisiae, Schizosaccharomyces pombe; source RHEA
CL(17:0cycw7c/18:1(9Z)/17:0cycw7c/14:0) => 2-MLCL(17:0cycw7c/18:1(9Z)/17:0cycw7c/0:0); enzyme: Cardiolipin-specific deacylase 1, mitochondrial; found in 2 microbes, among them Saccharomyces cerevisiae, Schizosaccharomyces pombe; source RHEA
CL(17:0cycw7c/18:1(9Z)/17:0cycw7c/17:0cycw7c) => 2-MLCL(17:0cycw7c/18:1(9Z)/17:0cycw7c/0:0); enzyme: Cardiolipin-specific deacylase 1, mitochondrial; found in 2 microbes, among them Saccharomyces cerevisiae, Schizosaccharomyces pombe; source RHEA
CL(17:0cycw7c/18:1(9Z)/17:0cycw7c/18:1(9Z)) => 2-MLCL(17:0cycw7c/18:1(9Z)/17:0cycw7c/0:0); enzyme: Cardiolipin-specific deacylase 1, mitochondrial; found in 2 microbes, among them Saccharomyces cerevisiae, Schizosaccharomyces pombe; source RHEA
CL(17:0cycw7c/18:1(9Z)/17:0cycw7c/19:0cycv8c) => 2-MLCL(17:0cycw7c/18:1(9Z)/17:0cycw7c/0:0); enzyme: Cardiolipin-specific deacylase 1, mitochondrial; found in 2 microbes, among them Saccharomyces cerevisiae, Schizosaccharomyces pombe; source RHEA
CL(17:0cycw7c/18:1(9Z)/18:1(9Z)/14:0) => 2-MLCL(17:0cycw7c/0:0/18:1(9Z)/14:0); enzyme: Cardiolipin-specific deacylase 1, mitochondrial; found in 2 microbes, among them Saccharomyces cerevisiae, Schizosaccharomyces pombe; source RHEA
CL(17:0cycw7c/18:1(9Z)/19:0cycv8c/17:0cycw7c) => 2-MLCL(17:0cycw7c/18:1(9Z)/19:0cycv8c/0:0); enzyme: Cardiolipin-specific deacylase 1, mitochondrial; found in 2 microbes, among them Saccharomyces cerevisiae, Schizosaccharomyces pombe; source RHEA
CL(17:0cycw7c/19:0cycv8c/14:0/14:0) => 2-MLCL(17:0cycw7c/0:0/14:0/14:0); enzyme: Cardiolipin-specific deacylase 1, mitochondrial; found in 2 microbes, among them Saccharomyces cerevisiae, Schizosaccharomyces pombe; source RHEA
CL(17:0cycw7c/19:0cycv8c/14:0/17:0cycw7c) => 2-MLCL(17:0cycw7c/0:0/14:0/17:0cycw7c); enzyme: Cardiolipin-specific deacylase 1, mitochondrial; found in 2 microbes, among them Saccharomyces cerevisiae, Schizosaccharomyces pombe; source RHEA
CL(17:0cycw7c/19:0cycv8c/14:0/19:0cycv8c) => 2-MLCL(17:0cycw7c/0:0/14:0/19:0cycv8c); enzyme: Cardiolipin-specific deacylase 1, mitochondrial; found in 2 microbes, among them Saccharomyces cerevisiae, Schizosaccharomyces pombe; source RHEA
CL(17:0cycw7c/19:0cycv8c/17:0cycw7c/14:0) => 2-MLCL(17:0cycw7c/0:0/17:0cycw7c/14:0); enzyme: Cardiolipin-specific deacylase 1, mitochondrial; found in 2 microbes, among them Saccharomyces cerevisiae, Schizosaccharomyces pombe; source RHEA
CL(17:0cycw7c/19:0cycv8c/17:0cycw7c/19:0cycv8c) => 2-MLCL(17:0cycw7c/19:0cycv8c/17:0cycw7c/0:0); enzyme: Cardiolipin-specific deacylase 1, mitochondrial; found in 2 microbes, among them Saccharomyces cerevisiae, Schizosaccharomyces pombe; source RHEA
CL(17:0cycw7c/19:0cycv8c/19:0cycv8c/14:0) => 2-MLCL(17:0cycw7c/0:0/19:0cycv8c/14:0); enzyme: Cardiolipin-specific deacylase 1, mitochondrial; found in 2 microbes, among them Saccharomyces cerevisiae, Schizosaccharomyces pombe; source RHEA
CL(17:0cycw7c/19:iso/17:0cycw7c/19:iso) => 2-MLCL(17:0cycw7c/19:iso/17:0cycw7c/0:0); enzyme: Cardiolipin-specific deacylase 1, mitochondrial; found in 2 microbes, among them Saccharomyces cerevisiae, Schizosaccharomyces pombe; source RHEA
CL(18:0/10:0/10:0/10:0) => 2-MLCL(18:0/0:0/10:0/10:0); enzyme: Cardiolipin-specific deacylase 1, mitochondrial; found in 2 microbes, among them Saccharomyces cerevisiae, Schizosaccharomyces pombe; source RHEA